Piperoxan
Rattus norvegicus, Comparative Toxicogenomics Database, MeSH D010883

Interactions in context:
- Piperoxan inhibits the reaction [Norepinephrine results in decreased secretion of and results in decreased expression of LHB protein] (PMID 3953791)
